BOD1: innate immunity interactions
Curated in InnateDB. Organism: Homo sapiens.

APP interacts with BOD1 (physical association). protein array, PMID 21832049